1-bromopropane + H2O = 1-propanol + bromide + H(+)
Rhea reaction RHEA:89479

Left side:
- 1-bromopropane: CHEBI:47105; formula C3H7Br, charge 0
- H2O [water]: CHEBI:15377; formula H2O, charge 0; SMILES O
Right side:
- 1-propanol [propan-1-ol]: CHEBI:28831; formula C3H8O, charge 0; SMILES CCCO
- bromide: CHEBI:15858; formula Br, charge -1; SMILES [Br-]
- H(+) [hydron]: CHEBI:15378; formula H, charge 1; SMILES [H+]
Status: approved, chemically balanced.
Specific form of: 1-haloalkane + H2O = a halide anion + a primary alcohol + H(+) (RHEA:19081)

Literature: PMID:11764149, PMID:4019411
